PAU16 (SGD:S000001707)
Organism: Saccharomyces cerevisiae S288C
Type: Gene Ontology causal activity model

Annotated activities:
- PAU16 has no recorded biological process [GO_REF:0000015]
- PAU16 has no recorded molecular function [GO_REF:0000015]
Other statements:
- PAU16 (located in fungal-type vacuole) [PMID 26928762]